PathWhiz transport with no transporter recorded (Bos taurus)

PC(18:0/22:4(7Z,10Z,13Z,16Z)): Endoplasmic Reticulum Membrane <=> Mitochondrial membrane
PE(18:0/22:5(4Z,7Z,10Z,13Z,16Z)): Mitochondrial Inner Membrane => Mitochondrial membrane
PE(18:0/22:5(4Z,7Z,10Z,13Z,16Z)): Endoplasmic Reticulum Membrane => Mitochondrial membrane
PC(18:0/22:5(4Z,7Z,10Z,13Z,16Z)): Endoplasmic Reticulum Membrane <=> Mitochondrial membrane
PE(18:0/22:5(7Z,10Z,13Z,16Z,19Z)): Mitochondrial Inner Membrane => Mitochondrial membrane
PE(18:0/22:5(7Z,10Z,13Z,16Z,19Z)): Endoplasmic Reticulum Membrane => Mitochondrial membrane
PC(18:0/22:5(7Z,10Z,13Z,16Z,19Z)): Endoplasmic Reticulum Membrane <=> Mitochondrial membrane
PE(18:0/22:6(4Z,7Z,10Z,13Z,16Z,19Z)): Mitochondrial Inner Membrane => Mitochondrial membrane
PE(18:0/22:6(4Z,7Z,10Z,13Z,16Z,19Z)): Endoplasmic Reticulum Membrane => Mitochondrial membrane
PC(18:0/22:6(4Z,7Z,10Z,13Z,16Z,19Z)): Endoplasmic Reticulum Membrane <=> Mitochondrial membrane
PE(18:0/24:0): Mitochondrial Inner Membrane => Mitochondrial membrane
PE(18:0/24:0): Endoplasmic Reticulum Membrane => Mitochondrial membrane
PC(18:0/24:0): Endoplasmic Reticulum Membrane <=> Mitochondrial membrane
PE(18:0/24:1(15Z)): Mitochondrial Inner Membrane => Mitochondrial membrane
PE(18:0/24:1(15Z)): Endoplasmic Reticulum Membrane => Mitochondrial membrane
PC(18:0/24:1(15Z)): Endoplasmic Reticulum Membrane <=> Mitochondrial membrane
PE(18:1(11Z)/18:1(11Z)): Mitochondrial Inner Membrane => Mitochondrial membrane
PE(18:1(11Z)/18:1(11Z)): Endoplasmic Reticulum Membrane => Mitochondrial membrane
PC(18:1(11Z)/18:1(11Z)): Endoplasmic Reticulum Membrane <=> Mitochondrial membrane
PE(18:1(11Z)/18:1(9Z)): Mitochondrial Inner Membrane => Mitochondrial membrane
PE(18:1(11Z)/18:1(9Z)): Endoplasmic Reticulum Membrane => Mitochondrial membrane
PC(18:1(11Z)/18:1(9Z)): Endoplasmic Reticulum Membrane <=> Mitochondrial membrane
PE(18:1(11Z)/18:2(9Z,12Z)): Mitochondrial Inner Membrane => Mitochondrial membrane
PE(18:1(11Z)/18:2(9Z,12Z)): Endoplasmic Reticulum Membrane => Mitochondrial membrane
PC(18:1(11Z)/18:2(9Z,12Z)): Endoplasmic Reticulum Membrane <=> Mitochondrial membrane
PE(18:1(11Z)/18:3(6Z,9Z,12Z)): Mitochondrial Inner Membrane => Mitochondrial membrane
PE(18:1(11Z)/18:3(6Z,9Z,12Z)): Endoplasmic Reticulum Membrane => Mitochondrial membrane
PC(18:1(11Z)/18:3(6Z,9Z,12Z)): Endoplasmic Reticulum Membrane <=> Mitochondrial membrane
PE(18:1(11Z)/18:3(9Z,12Z,15Z)): Mitochondrial Inner Membrane => Mitochondrial membrane
PE(18:1(11Z)/18:3(9Z,12Z,15Z)): Endoplasmic Reticulum Membrane => Mitochondrial membrane
PC(18:1(11Z)/18:3(9Z,12Z,15Z)): Endoplasmic Reticulum Membrane <=> Mitochondrial membrane
PE(18:1(11Z)/18:4(6Z,9Z,12Z,15Z)): Mitochondrial Inner Membrane => Mitochondrial membrane
PE(18:1(11Z)/18:4(6Z,9Z,12Z,15Z)): Endoplasmic Reticulum Membrane => Mitochondrial membrane
PC(18:1(11Z)/18:4(6Z,9Z,12Z,15Z)): Endoplasmic Reticulum Membrane <=> Mitochondrial membrane
PE(18:1(11Z)/20:0): Mitochondrial Inner Membrane => Mitochondrial membrane
PE(18:1(11Z)/20:0): Endoplasmic Reticulum Membrane => Mitochondrial membrane
PC(18:1(11Z)/20:0): Endoplasmic Reticulum Membrane <=> Mitochondrial membrane
PE(18:1(11Z)/20:1(11Z)): Mitochondrial Inner Membrane => Mitochondrial membrane
PE(18:1(11Z)/20:1(11Z)): Endoplasmic Reticulum Membrane => Mitochondrial membrane
PC(18:1(11Z)/20:1(11Z)): Endoplasmic Reticulum Membrane <=> Mitochondrial membrane
PE(18:1(11Z)/20:2(11Z,14Z)): Mitochondrial Inner Membrane => Mitochondrial membrane
PE(18:1(11Z)/20:2(11Z,14Z)): Endoplasmic Reticulum Membrane => Mitochondrial membrane
PC(18:1(11Z)/20:2(11Z,14Z)): Endoplasmic Reticulum Membrane <=> Mitochondrial membrane
PE(18:1(11Z)/20:3(5Z,8Z,11Z)): Mitochondrial Inner Membrane => Mitochondrial membrane
PE(18:1(11Z)/20:3(5Z,8Z,11Z)): Endoplasmic Reticulum Membrane => Mitochondrial membrane
PC(18:1(11Z)/20:3(5Z,8Z,11Z)): Endoplasmic Reticulum Membrane <=> Mitochondrial membrane
PE(18:1(11Z)/20:3(8Z,11Z,14Z)): Mitochondrial Inner Membrane => Mitochondrial membrane
PE(18:1(11Z)/20:3(8Z,11Z,14Z)): Endoplasmic Reticulum Membrane => Mitochondrial membrane
PC(18:1(11Z)/20:3(8Z,11Z,14Z)): Endoplasmic Reticulum Membrane <=> Mitochondrial membrane
PE(18:1(11Z)/20:4(5Z,8Z,11Z,14Z)): Mitochondrial Inner Membrane => Mitochondrial membrane
PE(18:1(11Z)/20:4(5Z,8Z,11Z,14Z)): Endoplasmic Reticulum Membrane => Mitochondrial membrane
PC(18:1(11Z)/20:4(5Z,8Z,11Z,14Z)): Endoplasmic Reticulum Membrane <=> Mitochondrial membrane
PE(18:1(11Z)/20:4(8Z,11Z,14Z,17Z)): Mitochondrial Inner Membrane => Mitochondrial membrane
PE(18:1(11Z)/20:4(8Z,11Z,14Z,17Z)): Endoplasmic Reticulum Membrane => Mitochondrial membrane
PC(18:1(11Z)/20:4(8Z,11Z,14Z,17Z)): Endoplasmic Reticulum Membrane <=> Mitochondrial membrane
PE(18:1(11Z)/20:5(5Z,8Z,11Z,14Z,17Z)): Mitochondrial Inner Membrane => Mitochondrial membrane
PE(18:1(11Z)/20:5(5Z,8Z,11Z,14Z,17Z)): Endoplasmic Reticulum Membrane => Mitochondrial membrane
PC(18:1(11Z)/20:5(5Z,8Z,11Z,14Z,17Z)): Endoplasmic Reticulum Membrane <=> Mitochondrial membrane
PE(18:1(11Z)/22:0): Mitochondrial Inner Membrane => Mitochondrial membrane
PE(18:1(11Z)/22:0): Endoplasmic Reticulum Membrane => Mitochondrial membrane
PC(18:1(11Z)/22:0): Endoplasmic Reticulum Membrane <=> Mitochondrial membrane
PE(18:1(11Z)/22:1(13Z)): Mitochondrial Inner Membrane => Mitochondrial membrane
PE(18:1(11Z)/22:1(13Z)): Endoplasmic Reticulum Membrane => Mitochondrial membrane
PC(18:1(11Z)/22:1(13Z)): Endoplasmic Reticulum Membrane <=> Mitochondrial membrane
PE(18:1(11Z)/22:2(13Z,16Z)): Mitochondrial Inner Membrane => Mitochondrial membrane
PE(18:1(11Z)/22:2(13Z,16Z)): Endoplasmic Reticulum Membrane => Mitochondrial membrane
PC(18:1(11Z)/22:2(13Z,16Z)): Endoplasmic Reticulum Membrane <=> Mitochondrial membrane
PE(18:1(11Z)/22:4(7Z,10Z,13Z,16Z)): Mitochondrial Inner Membrane => Mitochondrial membrane
PE(18:1(11Z)/22:4(7Z,10Z,13Z,16Z)): Endoplasmic Reticulum Membrane => Mitochondrial membrane
PC(18:1(11Z)/22:4(7Z,10Z,13Z,16Z)): Endoplasmic Reticulum Membrane <=> Mitochondrial membrane
PE(18:1(11Z)/22:5(4Z,7Z,10Z,13Z,16Z)): Mitochondrial Inner Membrane => Mitochondrial membrane
PE(18:1(11Z)/22:5(4Z,7Z,10Z,13Z,16Z)): Endoplasmic Reticulum Membrane => Mitochondrial membrane
PC(18:1(11Z)/22:5(4Z,7Z,10Z,13Z,16Z)): Endoplasmic Reticulum Membrane <=> Mitochondrial membrane
PE(18:1(11Z)/22:5(7Z,10Z,13Z,16Z,19Z)): Mitochondrial Inner Membrane => Mitochondrial membrane
PE(18:1(11Z)/22:5(7Z,10Z,13Z,16Z,19Z)): Endoplasmic Reticulum Membrane => Mitochondrial membrane
PC(18:1(11Z)/22:5(7Z,10Z,13Z,16Z,19Z)): Endoplasmic Reticulum Membrane <=> Mitochondrial membrane
PE(18:1(11Z)/22:6(4Z,7Z,10Z,13Z,16Z,19Z)): Mitochondrial Inner Membrane => Mitochondrial membrane
PE(18:1(11Z)/22:6(4Z,7Z,10Z,13Z,16Z,19Z)): Endoplasmic Reticulum Membrane => Mitochondrial membrane
PC(18:1(11Z)/22:6(4Z,7Z,10Z,13Z,16Z,19Z)): Endoplasmic Reticulum Membrane <=> Mitochondrial membrane
PE(18:1(11Z)/24:0): Mitochondrial Inner Membrane => Mitochondrial membrane
PE(18:1(11Z)/24:0): Endoplasmic Reticulum Membrane => Mitochondrial membrane
PC(18:1(11Z)/24:0): Endoplasmic Reticulum Membrane <=> Mitochondrial membrane
PE(18:1(11Z)/24:1(15Z)): Mitochondrial Inner Membrane => Mitochondrial membrane
PE(18:1(11Z)/24:1(15Z)): Endoplasmic Reticulum Membrane => Mitochondrial membrane
PC(18:1(11Z)/24:1(15Z)): Endoplasmic Reticulum Membrane <=> Mitochondrial membrane
PE(18:1(9Z)/18:1(9Z)): Mitochondrial Inner Membrane => Mitochondrial membrane
PE(18:1(9Z)/18:1(9Z)): Endoplasmic Reticulum Membrane => Mitochondrial membrane
PC(18:1(9Z)/18:1(9Z)): Endoplasmic Reticulum Membrane <=> Mitochondrial membrane
PE(18:1(9Z)/18:2(9Z,12Z)): Mitochondrial Inner Membrane => Mitochondrial membrane
PE(18:1(9Z)/18:2(9Z,12Z)): Endoplasmic Reticulum Membrane => Mitochondrial membrane
PC(18:1(9Z)/18:2(9Z,12Z)): Endoplasmic Reticulum Membrane <=> Mitochondrial membrane
PE(18:1(9Z)/18:3(6Z,9Z,12Z)): Mitochondrial Inner Membrane => Mitochondrial membrane
PE(18:1(9Z)/18:3(6Z,9Z,12Z)): Endoplasmic Reticulum Membrane => Mitochondrial membrane
PC(18:1(9Z)/18:3(6Z,9Z,12Z)): Endoplasmic Reticulum Membrane <=> Mitochondrial membrane
PE(18:1(9Z)/18:3(9Z,12Z,15Z)): Mitochondrial Inner Membrane => Mitochondrial membrane
PE(18:1(9Z)/18:3(9Z,12Z,15Z)): Endoplasmic Reticulum Membrane => Mitochondrial membrane
PC(18:1(9Z)/18:3(9Z,12Z,15Z)): Endoplasmic Reticulum Membrane <=> Mitochondrial membrane
PE(18:1(9Z)/18:4(6Z,9Z,12Z,15Z)): Mitochondrial Inner Membrane => Mitochondrial membrane
PE(18:1(9Z)/18:4(6Z,9Z,12Z,15Z)): Endoplasmic Reticulum Membrane => Mitochondrial membrane
PC(18:1(9Z)/18:4(6Z,9Z,12Z,15Z)): Endoplasmic Reticulum Membrane <=> Mitochondrial membrane
PE(18:1(9Z)/20:0): Mitochondrial Inner Membrane => Mitochondrial membrane
PE(18:1(9Z)/20:0): Endoplasmic Reticulum Membrane => Mitochondrial membrane
PC(18:1(9Z)/20:0): Endoplasmic Reticulum Membrane <=> Mitochondrial membrane